Pathway figure: Proposed model that Alpha-MSH activates mTORC1 and protects against H2O2-Induced loss of dendrites in human skin melanocytes
Paper: Novel approaches to vitiligo treatment via modulation of mTOR and NF-κB pathways in human skin melanocytes. Jerry Wan, et al. Int J Biol Sci. 2017;13(3):391-400. PMC5370446, F5

Caption: A proposed model that α-MSH activates mTORC1 and protects against H2O2-Induced loss of dendrites in human skin melanocytes. Extracellular H2O2 activates p38 and NFκB leading to apoptosis and loss of dendrites. α-MSH activates mTORC1 pathway via cell surface receptor MC1R which is blocked by rapamycin, leading to protein synthesis, cell survival and more dendrites. TNFα activates cell surface receptor which induces IκB phosphorylation and degradation. This results in translocation of NF-κB subunits p65 and p50 from cytoplasm to nucleus, and expression of more cytokines, apoptosis, and loss of dendrites. TNFα may also induce intracellular H2O2 production that activates NF-κB pathway.
